Pathway figure: The mevalonate pathway regulates primitive streak formation via protein farnesylation
Paper: The mevalonate pathway regulates primitive streak formation via protein farnesylation. Yoshimi Okamoto-Uchida, et al. Sci Rep. 2016;6:37697. PMC5121603, F5

Caption: Top: Schematic diagram of mouse embryonic development on the indicated days. Bottom: The mevalonate pathway produces farnesyl diphosphate for cholesterol synthesis, protein geranylgeranylation and protein farnesylation. The farnesylation of various proteins, including small G proteins and the nuclear protein Lamin B1, triggers primitive streak formation. Statins inhibit the induction of primitive streak genes by suppressing protein farnesylation. Consistent with our observations, Hmgcr KO mice and FTase KO mice are embryonic lethal at E8.5 and E7.5, respectively.
